Acetyl-CoA biosynthesis in Bacteroides fragilis (strain YCH46)

Class: Metabolic intermediate biosynthesis

Sub-pathway: acetyl-CoA from acetate
Step 1 of 2: Acetate kinase, gene ackA (BF0479), UniProt Q64Z48, EC 2.7.2.1
  acetate + ATP = acetyl phosphate + ADP [RHEA:11352]
  Cofactors: Mg(2+), Mn(2+)
  Location: Cytoplasm
  Evidence for the pathway: by sequence model
